dermatan sulfate degradation (metazoa)

Organisms with evidence: Homo sapiens
Source: MetaCyc

Reactions in order:
1. dermatan sulfate => N-acetyl-β-D-galactosamine + α-L-idopyranuronate + sulfate (RXN-14881)
   no enzyme is linked to this step in the database

Identifier: PWY-6576
Pathway class: Glycan Degradation; Glycosaminoglycan Degradation
Expected taxonomic range: Metazoa
References: PMID 8424762, 9260563, 17408700, 8528065, 354500, 8663217, 30407, 12213784

Summary:
Dermatan sulfate is a sulfated glycosaminoglycan composed of repeating disaccharide units of variable composition. Dermatan sulfate is expressed in many mammalian tissues and is the predominant glycan present in the extracellular matrix of skin. Dermatan and dermatan sulfate proteoglycans have also been implicated in cardiovascular disease, tumorigenesis, infection, wound repair, and fibrosis [PMID 12213784]. The most common disaccharide unit in dermatan sulfate is composed of α-L-iduronate and N-acetyl-β-D-galactosamine, which are often sulfated to α-L-iduronate 2-O-sulfate, N-acetyl-β-D-galactosamine 4-sulfate, N-acetyl-D-galactosamine 6-O-sulfate or N-acetyl-D-galactosamine 4,6-bissulfate.Within cells, dermatan sulfate is degraded in two steps.

The initial endohydrolysis is followed by the sequential action of lysosomal exoenzymes to reduce the resulting oligosaccharides to monosaccharides and inorganic sulfate. The first step is catalyzed by a class of human enzymes known as hyaluronidases. This family of enzymes is known to degrade hyaluronan as well as chondroitin sulfate and dermatan sulfate by cleaving internal β-linked (1,4)-glycosidic bonds [PMID 8528065]. The products of this cleavage vary in size, but fragments of hexa- or tetrasaccharides are often observed.

Following partial catabolism by endoenzymes, dermatan sulfate is degraded from the non-reducing terminus by the sequential action of highly specific lysosomal exoenzymes. These lysosomal exoenzymes include N-acetyl-β-D-galactosaminidases (several forms exist, composed of different combinations of the products of the HEXA and HEXB genes), which remove terminal N-acetyl-β-D-galactosamine residues [PMID 8663217], and α-L-iduronidase, which remove terminal α-L-iduronate residues [PMID 30407].

A crucial step in the process is the removal of inorganic sulfate from α-L-iduronate 2-O-sulfate residues, which is necessary to enable exit out of the lysosome. The enzyme that catalyzes this step is the iduronate 2-sulfatase ((EC 3.1.6.13, encoded by IDS). This enzyme removes the C2-sulfate ester bond of non-reducing terminal α-L-iduronate 2-O-sulfate residues only [PMID 8424762]. The combined action of these enzyme acts to reduce dermatan sulfate and similar oligosaccharides to monosaccharides, which exit the lysosome and recycled by the cell [PMID 12213784].
